Target: DHX37
Organism: Homo sapiens
Identifier: Q8IY37
Protein name: Probable ATP-dependent RNA helicase DHX37

Regulation collected from pathway and interaction resources:
1. MYC (Myc proto-oncogene protein) activates DHX37 [SPIKE; PMID 17093053]
2. TP73 (Tumor protein p73) regulates transcription of DHX37 [HTRIdb; PMID 21245298]
3. Binding partners, no direction known: PLXNA2 [HPRD, SPIKE; PMID 12421765, 17145710]

Intercellular roles and location: intracellular